A drug

Properties
  Formula: C14H10ClN3S2
  Exact mass: 319.0005
  Mol weight: 319.84

Efficacy
  Antifungal, Ergosterol biosynthesis inhibitor

Targets
  sterol 14alpha-demethylase

Pathways of the targets
  Steroid biosynthesis (ko00100)

Interactions
  CYP inhibition: CYP2C9

Class
  Antifungal
  DG01883  Imidazole antifungal
  Metabolizing enzyme inhibitor
  DG01643  CYP2C9 inhibitor

This drug is Lanoconazole (JP19/INN).
KEGG drug D01092
Also called: Latoconazole; Astat (TN)

Classification
  Anatomical Therapeutic Chemical (ATC) classification > D DERMATOLOGICALS > D01 ANTIFUNGALS FOR DERMATOLOGICAL USE > D01A ANTIFUNGALS FOR TOPICAL USE > D01AC Imidazole and triazole derivatives > D01AC22 Lanoconazole
  Therapeutic category of drugs in Japan > 2  Agents affecting individual organs > 26  Epidermides > 265  Antiparasitic dermatosis agents > 2655  Imidazoles
  Classification of Japanese OTC drugs > Agents for integumentary system > 58 Ringworm drugs
  Risk category of Japanese OTC drugs > Designated second-class OTC drugs > Inorganic and organic chemicals > Lanoconazole
  Risk category of Japanese OTC drugs > Second-class OTC drugs > Inorganic and organic chemicals > Lanoconazole
  Drug groups > Antifungal > DG01883  Imidazole antifungal
  Drug groups > Metabolizing enzyme inhibitor > DG01643  CYP2C9 inhibitor
  Antimicrobials > Antifungals > Ergosterol biosynthesis inhibitor > Imidazole
  Drugs listed in the Japanese Pharmacopoeia > Chemicals
  Drug metabolizing enzymes and transporters [br08309.html] > Drug metabolizing enzymes
  Rx-to-OTC switch list in Japan [br08314.html]

Comment
  Imidazole derivative
  Therapeutic category: 2655
  ATC code: D01AC22
  Product: D01092<JP>

Cross-references
  CAS: 101530-10-3
  PubChem: 7848155
  ChEBI: 31761
  LigandBox: D01092
  J-GLOBAL: J421.471D
